chitinase (chiC, PA2300)

Organism: Pseudomonas aeruginosa PAO1
Location: Extracellular
General function: carbon utilization, cellular catabolic process, carbohydrate metabolic process
Specific function: DNA-directed RNA polymerase activity, hydrolase activity, hydrolyzing O-glycosyl compounds, carbohydrate binding, protein binding

Reactions
chitin + n H2O => n+1 a chitodextrin
Chitodextrins + Water => chitotriose
Chitodextrins + Water => CHITOBIOSE
CHITIN + Water => CHITOBIOSE

Gene Ontology
Component: extracellular region
Function: DNA-directed RNA polymerase activity; hydrolase activity, hydrolyzing O-glycosyl compounds; carbohydrate binding; protein binding
Process: carbon utilization; cellular catabolic process; carbohydrate metabolic process